Hypericum extract LI 160
Homo sapiens, Comparative Toxicogenomics Database, MeSH C422326

Effects on cell and tissue processes:
- Hypericum extract LI 160 results in increased xenobiotic metabolic process, in Tissues (PMID 22968811)
- [Hypericum extract LI 160 results in increased xenobiotic metabolic process] which results in increased metabolism of Midazolam, in Tissues (PMID 22968811)
- Ketoconazole inhibits the reaction [Hypericum extract LI 160 results in increased xenobiotic metabolic process], in Tissues (PMID 22968811)
- Ketoconazole inhibits the reaction [[Hypericum extract LI 160 results in increased xenobiotic metabolic process] which results in increased metabolism of Midazolam], in Tissues (PMID 22968811)
